iEcSMS35_1347: purine metabolism
Organism: Escherichia coli SMS-3-5
1 reaction and 1 gene.

- ATP + DAMP <=> ADP + DADP in the cytosol. Deoxyadenylate kinase (EC 2.7.4.11, 2.7.4.13, 2.7.4.3), encoded by adk [EcSMS35_0518]. Rhea 23100, 23103; KEGG R01547; MetaNetX MNXR96117.